Organism: Xanthomonas oryzae pv. oryzae (strain MAFF 311018)

Member: Bifunctional protein GlmU, gene glmU (XOO0673), UniProt Q2P7P9, EC 2.7.7.23, 2.3.1.157
  alpha-D-glucosamine 1-phosphate + acetyl-CoA = N-acetyl-alpha-D-glucosamine 1-phosphate + CoA + H(+) [RHEA:13725]
  N-acetyl-alpha-D-glucosamine 1-phosphate + UTP + H(+) = UDP-N-acetyl-alpha-D-glucosamine + diphosphate [RHEA:13509]
  Cofactors: Mg(2+)
  Location: Cytoplasm
  Function: Catalyzes the last two sequential reactions in the de novo biosynthetic pathway for UDP-N-acetylglucosamine (UDP-GlcNAc). The C-terminal domain catalyzes the transfer of acetyl group from acetyl coenzyme A to glucosamine-1-phosphate (GlcN-1-P) to produce N-acetylglucosamine-1-phosphate (GlcNAc-1-P), which is converted into UDP-GlcNAc by the transfer of uridine 5-monophosphate (from uridine 5-triphosphate), a reaction catalyzed by the N-terminal domain.
  Evidence for the pathway: by sequence model
Member: Lipid-A-disaccharide synthase, gene lpxB (XOO1854), UniProt Q2P4B8, EC 2.4.1.182
  a lipid X + a UDP-2-N,3-O-bis[(3R)-3-hydroxyacyl]-alpha-D-glucosamine = a lipid A disaccharide + UDP + H(+) [RHEA:67828]
  Function: Condensation of UDP-2,3-diacylglucosamine and 2,3-diacylglucosamine-1-phosphate to form lipid A disaccharide, a precursor of lipid A, a phosphorylated glycolipid that anchors the lipopolysaccharide to the outer membrane of the cell.
  Evidence for the pathway: by sequence model
Member: UDP-3-O-acylglucosamine N-acyltransferase, gene lpxD (XOO1857), UniProt Q2P4B5, EC 2.3.1.191
  a UDP-3-O-[(3R)-3-hydroxyacyl]-alpha-D-glucosamine + a (3R)-hydroxyacyl-[ACP] = a UDP-2-N,3-O-bis[(3R)-3-hydroxyacyl]-alpha-D-glucosamine + holo-[ACP] + H(+) [RHEA:53836]
  Function: Catalyzes the N-acylation of UDP-3-O-acylglucosamine using 3-hydroxyacyl-ACP as the acyl donor. Is involved in the biosynthesis of lipid A, a phosphorylated glycolipid that anchors the lipopolysaccharide to the outer membrane of the cell.
  Evidence for the pathway: by sequence model

Pathway: LPS lipid A biosynthesis (bacterial outer membrane biogenesis) in Xanthomonas oryzae pv. oryzae (strain MAFF 311018).
